# C1a-C2a:*-*:C1c-C2c; C1c-C2c:*-*:C1a+C6a+X-C2a+C6a+X
KEGG reaction class RC03176 (atom-type changes at the reaction centre, the different atoms and the matched atoms)

Substrate-product pairs
* (S)-2-Chloropropanoate / 2-Chloroacrylate

Reactions
* (S)-2-Chloropropanoate + NADP+ <=> 2-Chloroacrylate + NADPH + H+ (R10418)
